Curated chemical-gene interactions, Comparative Toxicogenomics Database
Organism: Rattus norvegicus

The compound results in increased secretion of protein:
- Adm (PMID 21808981)

Compound: dai-kenchu-to (MeSH C121414)
